Type: synthetic organic

Targets:
1. beta-secretase 1 [BACE1] (inhibitor, inhibition, selective; pIC50 7.6; human; PMID 24900681)
2. beta-secretase 2 [BACE2] (inhibitor, inhibition, selective; pIC50 8.7; human; PMID 24900681)

Ligand: example 2 [WO2013004676]